Automatic matches of the figure's words to Homo sapiens gene names (unchecked): IL33, ST2, SAMD9L, HMGB1

Caption: Processes involved in particle-induced pro-IL-1β expression. Pro-IL-1β expression requires intermediary mediators (signal 1). Silica-damaged macrophages or structural cells release intracellular proteins called alarmins that possess inflammatory activities once present in the extracellular environment. HGMB1 (High mobility group box-1), S100 and HSP (Heat shock proteins) proteins bind to multi-ligand receptors such as RAGE (Receptor for advanced glycation endproducts) or TLRs (Toll-like receptors) and stimulate the NFkB (transcription factors nuclear factor-kB)/AP-1 (Activator protein 1) pathway, leading to pro-IL-1β expression by surrounding macrophages. IL-1α and IL-33, two members of the IL-1 family, also pass across damaged cell membranes and bind their specific receptors, IL-1RI and ST2 (Interleukin 1 receptor-like 1), respectively. Additionally, other cytokines that are not classified as alarmins but known to promote pro-IL-1β production via NFkB/AP-1 activation (i.e., TNF-α and IL-1β itself) also participate in the expression of pro-IL-1β and synergize with alarmins
Paper: The complex cascade of cellular events governing inflammasome activation and IL-1β processing in response to inhaled particles. Virginie Rabolli, et al. Part Fibre Toxicol. 2016;13:40. PMC4983011, F1
Pathway figure: Processes involved in particle-induced pro-IL-1B expression
